Arf-GAP with SH3 domain, ANK repeat and PH domain-containing protein 1 (gene ASAP1, UniProt Q9ULH1, HMDBP10723, locus 8q24.1-q24.2); also called 130 kDa phosphatidylinositol 4,5-biphosphate-dependent ARF1 GTPase-activating protein, ADP-ribosylation factor-directed GTPase-activating protein 1, ARF GTPase-activating protein 1, DEF-1, Development and differentiation-enhancing factor 1, Differentiation-enhancing factor 1, PIP2-dependent ARF1 GAP

Organism: Homo sapiens
Location: Cytoplasm; Membrane
General function: Involved in ARF GTPase activator activity
Specific function: Possesses phosphatidylinositol 4,5-biphosphate-dependent GTPase-activating protein activity for ARF1 (ADP ribosylation factor 1) and ARF5 and a lesser activity towards ARF6. May coordinate membrane trafficking with cell growth or actin cytoskeleton remodeling by binding to both SRC and PIP2. May function as a signal transduction protein involved in the differentiation of fibroblasts into adipocytes and possibly other cell types
Domains: PH (PF00169), SH3_1 (PF00018), ArfGap (PF01412)

Associated metabolites
PIP2(18:1(9Z)/18:2(9Z,12Z)); PIP2(18:1(11Z)/18:3(9Z,12Z,15Z)); PIP2(18:2(9Z,12Z)/20:1(11Z)); PIP2(18:0/18:1(11Z)); PIP2(18:1(11Z)/20:1(11Z)); PIP2(16:0/18:1(11Z)); PIP2(16:1(9Z)/16:1(9Z)); PIP2(18:0/20:4(5Z,8Z,11Z,14Z)); PIP2(18:1(9Z)/18:1(11Z)); PIP2(20:3(5Z,8Z,11Z)/16:0); PIP2(16:2(9Z,12Z)/16:0); PIP2(16:1(9Z)/18:1(9Z)); PIP2(18:0/18:3(9Z,12Z,15Z)); PIP2(20:1(11Z)/16:0); PIP2(18:3(6Z,9Z,12Z)/18:1(9Z)); PIP2(20:4(8Z,11Z,14Z,17Z)/18:1(9Z)); PIP2(18:1(9Z)/20:1(11Z)); PIP2(18:2(9Z,12Z)/18:1(11Z)); PIP2(16:0/22:5(7Z,10Z,13Z,16Z,19Z)); PIP2(18:0/20:4(8Z,11Z,14Z,17Z)); PIP2(18:2(9Z,12Z)/16:0); PIP2(18:1(11Z)/18:0); PIP2(18:1(9Z)/16:0); PIP2(16:0/16:1(9Z)); PIP2(16:0/22:4(7Z,10Z,13Z,16Z)); PIP2(18:3(6Z,9Z,12Z)/18:1(11Z)); PIP2(20:2(11Z,14Z)/16:0); PIP2(18:0/16:2(9Z,12Z)); PIP2(20:4(5Z,8Z,11Z,14Z)/16:0); PIP2(22:3(10Z,13Z,16Z)/16:2(9Z,12Z)); PIP2(16:0/18:1(9Z)); PIP2(18:0/20:3(8Z,11Z,14Z)); PIP2(18:1(9Z)/20:3(8Z,11Z,14Z)); PIP2(20:2(11Z,14Z)/18:2(9Z,12Z)); PIP2(18:1(11Z)/20:3(5Z,8Z,11Z)); PIP2(18:0/16:0); PIP2(18:2(9Z,12Z)/20:3(5Z,8Z,11Z)); PIP2(18:0/18:1(9Z)); PIP2(16:0/16:0); PIP2(18:1(11Z)/16:1(9Z)); PIP2(22:3(10Z,13Z,16Z)/16:0); PIP2(20:3(8Z,11Z,14Z)/18:0); PIP2(16:1(9Z)/16:0); PIP2(22:4(10Z,13Z,16Z,19Z)/16:0); PIP2(18:0/18:3(6Z,9Z,12Z)); PIP2(16:1(9Z)/18:1(11Z)); PIP2(18:1(9Z)/16:1(9Z)); PIP2(20:3(8Z,11Z,14Z)/16:0); PIP2(18:1(9Z)/20:3(5Z,8Z,11Z)); PIP2(20:4(5Z,8Z,11Z,14Z)/18:1(9Z)); PIP2(18:2(9Z,12Z)/20:0); PIP2(20:1(11Z)/18:1(11Z)); PIP2(18:1(11Z)/20:3(8Z,11Z,14Z)); PIP2(20:4(5Z,8Z,11Z,14Z)/18:0); PIP2(16:0/20:4(5Z,8Z,11Z,14Z)); PIP2(16:0/16:2(9Z,12Z)); PIP2(18:0/16:1(9Z)); PIP2(16:0/22:5(4Z,7Z,10Z,13Z,16Z)); PIP2(16:0/20:2(11Z,14Z)); PIP2(20:2(11Z,14Z)/18:0); PIP2(16:0/22:4(10Z,13Z,16Z,19Z)); PIP2(18:1(9Z)/20:4(5Z,8Z,11Z,14Z)); PIP2(18:0/20:3(5Z,8Z,11Z)); PIP2(18:1(11Z)/20:4(5Z,8Z,11Z,14Z)); PIP2(20:3(5Z,8Z,11Z)/18:1(11Z)); PIP2(18:2(9Z,12Z)/20:3(8Z,11Z,14Z)); PIP2(18:1(11Z)/18:1(9Z)); PIP2(20:3(8Z,11Z,14Z)/18:1(9Z)); PIP2(22:2(13Z,16Z)/16:0); PIP2(18:3(9Z,12Z,15Z)/18:0); PIP2(20:3(5Z,8Z,11Z)/18:2(9Z,12Z)); PIP2(18:2(9Z,12Z)/18:2(9Z,12Z)); PIP2(20:4(8Z,11Z,14Z,17Z)/16:0); PIP2(18:0/18:2(9Z,12Z)); PIP2(18:3(9Z,12Z,15Z)/18:1(11Z)); PIP2(18:1(9Z)/18:3(6Z,9Z,12Z)); PIP2(22:4(7Z,10Z,13Z,16Z)/16:0); PIP2(16:0/20:1(11Z)); PIP2(16:0/20:3(8Z,11Z,14Z)); PIP2(16:0/18:0); PIP2(18:1(11Z)/18:2(9Z,12Z)); PIP2(16:2(9Z,12Z)/22:3(10Z,13Z,16Z)); PIP2(16:0/20:4(8Z,11Z,14Z,17Z)); PIP2(16:0/22:3(10Z,13Z,16Z)); PIP2(18:1(11Z)/18:3(6Z,9Z,12Z)); PIP2(16:2(9Z,12Z)/18:0); PIP2(20:4(5Z,8Z,11Z,14Z)/18:1(11Z)); PIP2(16:0/20:3(5Z,8Z,11Z)); PIP2(20:3(5Z,8Z,11Z)/18:0); PIP2(20:3(5Z,8Z,11Z)/18:1(9Z)); PIP2(18:2(9Z,12Z)/18:0); PIP2(18:1(9Z)/20:4(8Z,11Z,14Z,17Z)); PIP2(18:1(9Z)/18:1(9Z)); PIP2(18:1(9Z)/18:0); PIP2(20:1(11Z)/18:1(9Z)); PIP2(18:3(6Z,9Z,12Z)/18:0); PIP2(20:3(8Z,11Z,14Z)/18:1(11Z)); PIP2(20:0/18:2(9Z,12Z)); PIP2(20:4(8Z,11Z,14Z,17Z)/18:0); PIP2(16:0/18:2(9Z,12Z)); PIP2(18:1(11Z)/18:1(11Z)); PIP2(18:0/20:2(11Z,14Z)); PIP2(22:5(7Z,10Z,13Z,16Z,19Z)/16:0); PIP2(18:1(11Z)/20:4(8Z,11Z,14Z,17Z)); PIP2(16:1(9Z)/18:0); PIP2(18:3(9Z,12Z,15Z)/18:1(9Z)); PIP2(20:4(8Z,11Z,14Z,17Z)/18:1(11Z)); PIP2(20:3(8Z,11Z,14Z)/18:2(9Z,12Z)); PIP2(18:2(9Z,12Z)/20:2(11Z,14Z)); PIP2(20:1(11Z)/18:2(9Z,12Z)); PIP2(16:0/22:2(13Z,16Z)); PIP2(18:1(9Z)/18:3(9Z,12Z,15Z)); PIP2(18:1(11Z)/16:0); PIP2(18:2(9Z,12Z)/18:1(9Z)); PIP2(22:5(4Z,7Z,10Z,13Z,16Z)/16:0); Phosphatidylinositol-3,4,5-trisphosphate; PI(16:0/16:0); PI(16:0/16:1(9Z)); PI(16:0/16:2(9Z,12Z)); PI(16:0/18:0); PI(16:0/18:1(11Z)); PI(16:0/18:1(9Z)); PI(16:0/18:2(9Z,12Z)); PI(16:0/20:0); PI(16:0/20:2(11Z,14Z)); PI(16:0/20:3(5Z,8Z,11Z)); PI(16:0/20:3(8Z,11Z,14Z)); PI(16:0/20:4(5Z,8Z,11Z,14Z)); PI(16:0/20:4(8Z,11Z,14Z,17Z)); PI(16:0/22:2(13Z,16Z)); PI(16:0/22:3(10Z,13Z,16Z)); PI(16:0/22:4(10Z,13Z,16Z,19Z)); PI(16:0/22:4(7Z,10Z,13Z,16Z)); PI(16:0/22:5(4Z,7Z,10Z,13Z,16Z)); PI(16:0/22:5(7Z,10Z,13Z,16Z,19Z)); PI(16:1(9Z)/16:0); PI(16:1(9Z)/16:1(9Z)); PI(16:1(9Z)/18:0); PI(16:1(9Z)/18:1(11Z)); PI(16:1(9Z)/18:1(9Z)); PI(16:2(9Z,12Z)/16:0); PI(16:2(9Z,12Z)/18:0); PI(16:2(9Z,12Z)/22:3(10Z,13Z,16Z)); PI(18:0/16:0); PI(18:0/16:1(9Z)); PI(18:0/16:2(9Z,12Z)); PI(18:0/18:0); PI(18:0/18:2(9Z,12Z)); PI(18:0/18:3(6Z,9Z,12Z)); PI(18:0/18:3(9Z,12Z,15Z)); PI(18:0/20:2(11Z,14Z)); PI(18:0/20:3(5Z,8Z,11Z)); PI(18:0/20:3(8Z,11Z,14Z)); PI(18:0/20:4(5Z,8Z,11Z,14Z)); PI(18:0/20:4(8Z,11Z,14Z,17Z)); PI(18:0/22:4(10Z,13Z,16Z,19Z)); PI(18:0/22:4(7Z,10Z,13Z,16Z)); PI(18:0/22:5(4Z,7Z,10Z,13Z,16Z)); PI(18:0/22:5(7Z,10Z,13Z,16Z,19Z)); PI(18:0/22:6(4Z,7Z,10Z,13Z,16Z,19Z)); PI(18:1(11Z)/16:0); PI(18:1(11Z)/16:1(9Z)); PI(18:1(11Z)/18:1(11Z)); PI(18:1(11Z)/18:1(9Z)); PI(18:1(11Z)/18:2(9Z,12Z)); PI(18:1(11Z)/18:3(6Z,9Z,12Z)); PI(18:1(11Z)/18:3(9Z,12Z,15Z)); PI(18:1(11Z)/20:1(11Z)); PI(18:1(11Z)/20:3(5Z,8Z,11Z)); PI(18:1(11Z)/20:3(8Z,11Z,14Z)); PI(18:1(11Z)/20:4(5Z,8Z,11Z,14Z)); PI(18:1(11Z)/20:4(8Z,11Z,14Z,17Z)); PI(18:1(9Z)/16:0); PI(18:1(9Z)/16:1(9Z)); PI(18:1(9Z)/18:1(11Z)); PI(18:1(9Z)/18:1(9Z)); PI(18:1(9Z)/18:2(9Z,12Z)); PI(18:1(9Z)/18:3(6Z,9Z,12Z)); PI(18:1(9Z)/18:3(9Z,12Z,15Z)); PI(18:1(9Z)/20:1(11Z)); PI(18:1(9Z)/20:3(5Z,8Z,11Z)); PI(18:1(9Z)/20:3(8Z,11Z,14Z)); PI(18:1(9Z)/20:4(5Z,8Z,11Z,14Z)); PI(18:1(9Z)/20:4(8Z,11Z,14Z,17Z)); PI(18:2(9Z,12Z)/16:0); PI(18:2(9Z,12Z)/18:0); PI(18:2(9Z,12Z)/18:1(11Z)); PI(18:2(9Z,12Z)/18:1(9Z)); PI(18:2(9Z,12Z)/18:2(9Z,12Z)); PI(18:2(9Z,12Z)/20:0); PI(18:2(9Z,12Z)/20:1(11Z)); PI(18:2(9Z,12Z)/20:2(11Z,14Z)); PI(18:2(9Z,12Z)/20:3(5Z,8Z,11Z)); PI(18:2(9Z,12Z)/20:3(8Z,11Z,14Z)); PI(18:2(9Z,12Z)/22:2(13Z,16Z)); PI(18:2(9Z,12Z)/22:3(10Z,13Z,16Z)); PI(18:3(6Z,9Z,12Z)/18:0); PI(18:3(6Z,9Z,12Z)/18:1(11Z)); PI(18:3(6Z,9Z,12Z)/18:1(9Z)); PI(18:3(6Z,9Z,12Z)/22:3(10Z,13Z,16Z)); PI(18:3(9Z,12Z,15Z)/18:0); PI(18:3(9Z,12Z,15Z)/18:1(11Z)); PI(18:3(9Z,12Z,15Z)/18:1(9Z)); PI(18:3(9Z,12Z,15Z)/22:3(10Z,13Z,16Z)); PI(20:0/16:0); PI(20:0/18:2(9Z,12Z)); PI(20:0/20:3(8Z,11Z,14Z)); PI(20:0/20:4(5Z,8Z,11Z,14Z)); PI(20:1(11Z)/18:1(11Z)); PI(20:1(11Z)/18:1(9Z)); PI(20:1(11Z)/18:2(9Z,12Z)); PI(20:1(11Z)/20:4(5Z,8Z,11Z,14Z)); PI(20:1(11Z)/20:4(8Z,11Z,14Z,17Z)); PI(20:2(11Z,14Z)/16:0); PI(20:2(11Z,14Z)/18:0); PI(20:2(11Z,14Z)/18:2(9Z,12Z)); PI(20:2(11Z,14Z)/20:2(11Z,14Z)); PI(20:3(5Z,8Z,11Z)/16:0); PI(20:3(5Z,8Z,11Z)/18:0); PI(20:3(5Z,8Z,11Z)/18:1(11Z)); PI(20:3(5Z,8Z,11Z)/18:1(9Z)); PI(20:3(5Z,8Z,11Z)/18:2(9Z,12Z)); PI(20:3(5Z,8Z,11Z)/20:3(5Z,8Z,11Z)); PI(20:3(5Z,8Z,11Z)/20:3(8Z,11Z,14Z)); PI(20:3(8Z,11Z,14Z)/16:0); PI(20:3(8Z,11Z,14Z)/18:0); PI(20:3(8Z,11Z,14Z)/18:1(11Z)); PI(20:3(8Z,11Z,14Z)/18:1(9Z)); PI(20:3(8Z,11Z,14Z)/18:2(9Z,12Z)); PI(20:3(8Z,11Z,14Z)/20:3(5Z,8Z,11Z)); PI(20:3(8Z,11Z,14Z)/20:3(8Z,11Z,14Z)); PI(20:4(5Z,8Z,11Z,14Z)/16:0); PI(20:4(5Z,8Z,11Z,14Z)/18:0); PI(20:4(5Z,8Z,11Z,14Z)/18:1(11Z)); PI(20:4(5Z,8Z,11Z,14Z)/18:1(9Z)); PI(20:4(5Z,8Z,11Z,14Z)/20:0); PI(20:4(5Z,8Z,11Z,14Z)/20:1(11Z)); PI(20:4(8Z,11Z,14Z,17Z)/16:0); PI(20:4(8Z,11Z,14Z,17Z)/18:0); PI(20:4(8Z,11Z,14Z,17Z)/18:1(11Z)); PI(20:4(8Z,11Z,14Z,17Z)/18:1(9Z)); PI(20:4(8Z,11Z,14Z,17Z)/20:0); PI(20:4(8Z,11Z,14Z,17Z)/20:1(11Z)); PI(22:2(13Z,16Z)/16:0); PI(22:2(13Z,16Z)/18:2(9Z,12Z)); PI(22:3(10Z,13Z,16Z)/16:0); PI(22:3(10Z,13Z,16Z)/16:2(9Z,12Z)); PI(22:3(10Z,13Z,16Z)/18:2(9Z,12Z)); PI(22:3(10Z,13Z,16Z)/18:3(6Z,9Z,12Z)); PI(22:3(10Z,13Z,16Z)/18:3(9Z,12Z,15Z)); PI(22:4(10Z,13Z,16Z,19Z)/16:0); PI(22:4(10Z,13Z,16Z,19Z)/18:0); PI(22:4(7Z,10Z,13Z,16Z)/16:0); PI(22:4(7Z,10Z,13Z,16Z)/18:0); PI(22:5(4Z,7Z,10Z,13Z,16Z)/16:0); PI(22:5(4Z,7Z,10Z,13Z,16Z)/18:0); PI(22:5(7Z,10Z,13Z,16Z,19Z)/16:0); PI(22:5(7Z,10Z,13Z,16Z,19Z)/18:0); PI(22:6(4Z,7Z,10Z,13Z,16Z,19Z)/18:0); PIP(16:0/22:4(10Z,13Z,16Z,19Z)); PIP(16:0/18:0); PIP(16:0/18:1(11Z)); PIP[3'](16:0/18:1(9Z)); PIP(16:0/18:2(9Z,12Z)); PIP(16:0/20:1(11Z)); PIP(16:0/20:2(11Z,14Z)); PIP(16:0/20:3(5Z,8Z,11Z)); PIP(16:0/20:3(8Z,11Z,14Z)); PIP(16:0/20:4(5Z,8Z,11Z,14Z)); PIP(16:0/20:4(8Z,11Z,14Z,17Z)); PIP(16:0/22:2(13Z,16Z)); PIP(16:0/22:4(7Z,10Z,13Z,16Z)); PIP(16:0/22:5(4Z,7Z,10Z,13Z,16Z)); PIP(16:0/22:5(7Z,10Z,13Z,16Z,19Z)); PIP(16:1(9Z)/16:1(9Z)); PIP(16:1(9Z)/18:0); PIP(16:1(9Z)/18:1(11Z)); PIP(16:1(9Z)/18:1(9Z)); PIP(16:2(9Z,12Z)/16:0); PIP(16:2(9Z,12Z)/18:0); PIP(16:2(9Z,12Z)/22:3(10Z,13Z,16Z)); PIP(18:0/16:0); PIP(18:0/16:1(9Z)); PIP(18:0/16:2(9Z,12Z)); PIP(18:0/18:1(11Z)); PIP(18:0/18:1(9Z)); PIP(18:0/18:2(9Z,12Z)); PIP(18:0/18:3(6Z,9Z,12Z)); PIP(18:0/18:3(9Z,12Z,15Z)); PIP(18:0/20:3(5Z,8Z,11Z)); PIP(18:0/20:3(8Z,11Z,14Z)); PIP(18:0/20:4(5Z,8Z,11Z,14Z)); PIP(18:0/20:4(8Z,11Z,14Z,17Z)); PIP(18:1(11Z)/16:0); PIP(18:1(11Z)/16:1(9Z)); PIP(18:1(11Z)/18:0); PIP(18:1(11Z)/18:1(11Z)); PIP(18:1(11Z)/18:1(9Z)); PIP(18:1(11Z)/18:2(9Z,12Z)); PIP(18:1(11Z)/18:3(6Z,9Z,12Z)); PIP(18:1(11Z)/20:3(5Z,8Z,11Z)); PIP(18:1(11Z)/20:3(8Z,11Z,14Z)); PIP(18:1(11Z)/20:4(5Z,8Z,11Z,14Z)); PIP(18:1(11Z)/20:4(8Z,11Z,14Z,17Z)); PIP(18:1(15Z)/20:1(11Z)); PIP(18:1(9Z)/16:0); PIP(18:1(9Z)/16:1(9Z)); PIP(18:1(9Z)/18:0); PIP(18:1(9Z)/18:1(11Z)); PIP(18:1(9Z)/18:1(9Z)); PIP(18:1(9Z)/18:2(9Z,12Z)); PIP(18:1(9Z)/20:1(11Z)); PIP(18:1(9Z)/20:3(5Z,8Z,11Z)); PIP(18:1(9Z)/20:3(8Z,11Z,14Z)); PIP(18:1(9Z)/20:4(5Z,8Z,11Z,14Z)); PIP(18:1(9Z)/20:4(8Z,11Z,14Z,17Z)); PIP(18:1(9Z)/18:3(6Z,9Z,12Z)); PIP(18:2(9Z,12Z)/16:0); PIP(18:2(9Z,12Z)/18:0); PIP(18:2(9Z,12Z)/18:1(11Z)); PIP(18:2(9Z,12Z)/18:1(9Z)); PIP(18:2(9Z,12Z)/18:2(9Z,12Z)); PIP(18:2(9Z,12Z)/20:0); PIP(18:2(9Z,12Z)/20:1(11Z)); PIP(18:2(9Z,12Z)/20:2(11Z,14Z)); PIP(18:2(9Z,12Z)/20:3(5Z,8Z,11Z)); PIP(18:2(9Z,12Z)/20:3(8Z,11Z,14Z)); PIP(18:3(6Z,9Z,12Z)/18:0); PIP(18:3(6Z,9Z,12Z)/18:1(11Z)); PIP(18:3(6Z,9Z,12Z)/18:1(9Z)); PIP(18:3(9Z,12Z,15Z)/18:0); PIP(20:0/18:2(9Z,12Z)); PIP(20:1(11Z)/16:0); PIP(20:1(11Z)/18:1(11Z)); PIP(20:1(11Z)/18:1(9Z)); PIP(20:1(11Z)/18:2(9Z,12Z)); PIP(20:2(11Z,14Z)/18:0); PIP(20:2(11Z,14Z)/16:0); PIP(20:2(11Z,14Z)/18:2(9Z,12Z)); PIP(20:3(5Z,8Z,11Z)/16:0); PIP(20:3(5Z,8Z,11Z)/18:0); PIP(20:3(5Z,8Z,11Z)/18:1(11Z)); PIP(20:3(5Z,8Z,11Z)/18:1(9Z)); PIP(20:3(5Z,8Z,11Z)/18:2(9Z,12Z)); PIP(20:3(8Z,11Z,14Z)/16:0); PIP(20:3(8Z,11Z,14Z)/18:0); PIP(20:3(8Z,11Z,14Z)/18:1(11Z)); PIP(20:3(8Z,11Z,14Z)/18:1(9Z)); PIP(20:3(8Z,11Z,14Z)/18:2(9Z,12Z)); PIP(20:4(5Z,8Z,11Z,14Z)/16:0); PIP(20:4(5Z,8Z,11Z,14Z)/18:0); PIP(20:4(5Z,8Z,11Z,14Z)/18:1(11Z)); PIP(20:4(5Z,8Z,11Z,14Z)/18:1(9Z)); PIP(20:4(8Z,11Z,14Z,17Z)/16:0); PIP(20:4(8Z,11Z,14Z,17Z)/18:0); PIP(20:4(8Z,11Z,14Z,17Z)/18:1(11Z)); PIP(20:4(8Z,11Z,14Z,17Z)/18:1(9Z)); PIP(22:2(13Z,16Z)/16:0); PIP(22:3(10Z,13Z,16Z)/16:2(9Z,12Z)); PIP(22:4(10Z,13Z,16Z,19Z)/16:0); PIP(22:4(7Z,10Z,13Z,16Z)/16:0); PIP(22:5(4Z,7Z,10Z,13Z,16Z)/16:0); PIP(22:5(7Z,10Z,13Z,16Z,19Z)/16:0); PIP3(16:0/16:0); PIP3(16:0/16:1(9Z)); PIP3(16:0/18:1(11Z)); PIP3(16:0/18:1(9Z)); PIP3(18:0/16:1(9Z)); PIP3(18:0/18:1(11Z)); PIP3(18:0/18:1(9Z)); PIP3(18:1(11Z)/18:1(11Z)); PIP3(18:1(11Z)/18:1(9Z)); PIP3(18:1(11Z)/20:3(5Z,8Z,11Z)); PIP3(18:1(11Z)/20:3(8Z,11Z,14Z)); PIP3(18:1(9Z)/18:1(11Z)); PIP3(18:1(9Z)/18:1(9Z)); PIP3(18:1(9Z)/20:3(5Z,8Z,11Z)); PIP3(18:1(9Z)/20:3(8Z,11Z,14Z)); PIP3(18:2(9Z,12Z)/20:1(11Z))

Gene Ontology
Function: ion binding; arf gtpase activator activity; small gtpase regulator activity; gtpase regulator activity; nucleoside-triphosphatase regulator activity; enzyme regulator activity; binding; cation binding; metal ion binding; transition metal ion binding; zinc ion binding
Process: regulation of cellular metabolic process; regulation of arf gtpase activity; regulation of ras gtpase activity; regulation of gtpase activity; regulation of gtp catabolic process; regulation of purine nucleotide catabolic process; regulation of nucleotide catabolic process; regulation of nucleotide metabolic process; regulation of nucleobase, nucleoside, nucleotide and nucleic acid metabolic process; regulation of metabolic process; biological regulation; regulation of biological process

References
PMID 18669648, PMID 19690332, PMID 18088087, PMID 17974005, PMID 18220336, PMID 16421571, PMID 10574462, PMID 9819391